Ferredoxin transhydrogenase in Arabidopsis thaliana
Subsystem of OptFlux repository model AraGEM, a genome-scale metabolic model of Arabidopsis thaliana. It holds 2 reactions and 5 genes.

reaction | equation | compartment | EC | gene rule | PMID
Ferredoxin:NADP+ oxidoreductase | Reduced ferredoxin + NADP+ <-> Oxidized ferredoxin + NADPH + H+_p | plastid | 1.18.1.2 | FNR2 or RFNR2 or RFNR1 or AT4G32360 or FNR1 | -
Ferredoxin:NAD oxidoreductase | Reduced ferredoxin + NAD+ <-> Oxidized ferredoxin + NADH + H+_p | plastid | 1.18.1.3 | - | - Closed in the default model.

Genes: FNR2, RFNR2, RFNR1, AT4G32360, FNR1